Pathway figure: Biosynthetic pathway of secondary metabolite pigment, citrinin, and monacolin K in M
Paper: Effects of pigment and citrinin biosynthesis on the metabolism and morphology of Monascus purpureus in submerged fermentation. Xueying Chai, et al. Food Sci Biotechnol. 2020 Jul;29(7):927-937. PMC7297905, F1
Possible Homo sapiens genes, matched automatically to the figure's text: FAS, PIGR

Caption: The biosynthetic pathway of secondary metabolite pigment, citrinin, and monacolin K in M. purpureus
